Curated chemical-gene interactions, Comparative Toxicogenomics Database
Organism: Mus musculus

The compound results in increased expression of protein:
- Fos (PMID 15196794)

Interactions in context:
- the compound inhibits the reaction [Morphine results in increased expression of AKT1 protein modified form] (PMID 20600172)
- the compound inhibits the reaction [Morphine results in increased activity of CASP3 protein] (PMID 20600172)
- the compound inhibits the reaction [Morphine results in increased expression of CASP3 protein alternative form] (PMID 20600172)
- CRHR1 gene mutant form inhibits the reaction [[Morphine co-treated with the compound] results in increased phosphorylation of TH protein] (PMID 25582704)
- CRHR1 gene mutant form results in increased susceptibility to the compound (PMID 28434951)
- [3-((4-(4-chlorophenyl)piperazin-1-yl)methyl)-1H-pyrrolo(2,3-b)pyridine binds to and results in decreased activity of DRD4 protein] inhibits the reaction [the compound results in increased abundance of Cyclic AMP] (PMID 15542745)
- [Morphine co-treated with Dizocilpine Maleate] inhibits the reaction [the compound results in increased expression of FOS protein] (PMID 15196794)
- the compound inhibits the reaction [Morphine results in increased expression of GSK3B protein modified form] (PMID 20600172)
- the compound inhibits the reaction [Carrageenan inhibits the reaction [Morphine results in decreased expression of IL1A protein]] (PMID 12182845)
- the compound inhibits the reaction [Morphine inhibits the reaction [Carrageenan results in decreased expression of IL1A protein]] (PMID 12182845)
- [7-nitroindazole results in decreased activity of NOS1 protein] inhibits the reaction [[Morphine co-treated with the compound] results in increased activity of MMP9 protein] (PMID 20519536)
- [Morphine co-treated with the compound] results in increased activity of MMP9 protein (PMID 20519536)
- the compound inhibits the reaction [Morphine results in increased phosphorylation of OPRM1 protein] (PMID 21957251)
- the compound inhibits the reaction [Morphine results in increased expression of SMPD1 protein] (PMID 22825003)
- [Morphine co-treated with the compound] results in increased phosphorylation of TH protein (PMID 25582704)
- the compound inhibits the reaction [Lipopolysaccharides results in increased expression of TNF protein] (PMID 17084265)

Effects on cell and tissue processes:
- the compound inhibits the reaction [Morphine results in increased apoptotic process], in Thymus Gland, Lymphocytes (PMID 8392561)
- the compound inhibits the reaction [Morphine results in increased apoptotic process], in Microglia, Cells, Cultured (PMID 20600172)
- the compound inhibits the reaction [Plant Extracts results in decreased behavioral response to acetic acid induced pain], in Abdomen (PMID 29555329)
- the compound inhibits the reaction [Resveratrol inhibits the reaction [Carrageenan results in increased behavioral response to chemical pain]], in Animal Structures, Foot (PMID 30763598)
- the compound inhibits the reaction [Morphine results in decreased behavioral response to formalin induced pain], in Animal Structures, Foot (PMID 31857126)
- the compound inhibits the reaction [Plant Extracts results in decreased behavioral response to formalin induced pain], in Foot (PMID 29555329)
- the compound inhibits the reaction [[Morphine results in decreased response to heat] which results in decreased behavioral response to pain], in Foot (PMID 31400342)
- the compound inhibits the reaction [[Organoselenium Compounds results in decreased response to heat] which results in decreased behavioral response to pain], in Foot (PMID 31400342)
- the compound inhibits the reaction [[Morphine results in increased susceptibility to Nicotine] which affects cellular response to nicotine], in Ileum, Myenteric Plexus, Neurons (PMID 27068812)
- the compound inhibits the reaction [[Morphine co-treated with MJN110] results in decreased detection of mechanical stimulus involved in sensory perception of pain], in Foot (PMID 26791602)
- the compound inhibits the reaction [govaniadine affects detection of temperature stimulus involved in sensory perception of pain], in Foot (PMID 25154594)
- the compound inhibits the reaction [[Morphine co-treated with MJN110] results in decreased detection of temperature stimulus involved in sensory perception of pain], in Foot (PMID 26791602)
- the compound inhibits the reaction [Morphine results in decreased leukocyte tethering or rolling], in Venules (PMID 10964586)
- the compound inhibits the reaction [Morphine results in decreased leukocyte tethering or rolling], in Arterioles (PMID 10964586)
- the compound inhibits the reaction [Lipopolysaccharides results in increased macrophage activation], in Lung, Macrophages (PMID 17084265)
- the compound inhibits the reaction [Lipopolysaccharides results in increased macrophage activation], in Aorta, Macrophages (PMID 17084265)
- the compound inhibits the reaction [Morphine results in increased negative regulation of excitatory postsynaptic potential], in Vas Deferens, Myocytes, Smooth Muscle (PMID 6259338)
- the compound inhibits the reaction [Quercetin results in increased negative regulation of membrane depolarization], in Interstitial Cells of Cajal, Intestine, Small, Cells, Cultured (PMID 25967872)
- the compound affects the reaction [normorphine affects regulation of membrane potential], in Vas Deferens, Myocytes, Smooth Muscle, Cells, Cultured (PMID 7052335)
- the compound inhibits the reaction [Morphine results in decreased response to heat], in Foot (PMID 31400342)
- the compound inhibits the reaction [Organoselenium Compounds results in decreased response to heat], in Foot (PMID 31400342)

Compound: Naloxone (MeSH D009270)
